a malonyl-[CurB acyl-carrier protein] (cpd48817) in ModelSEED biochemistry

formula C17H27N3O11PR2S, charge -1; SMILES *[NH2+][C@@H](COP(=O)([O-])OCC(C)(C)[C@@H](O)C(=O)NCCC(=O)NCCSC(=O)CC(=O)[O-])C(*)=O

MetaCyc Malonyl-CurB

Formed in:
- Malonyl-CoA + a holo [CurB acyl-carrier protein] <=> CoA + a malonyl-[CurB acyl-carrier protein] (rxn57982)
Consumed in:
- H+ + a malonyl-[CurB acyl-carrier protein] <=> CO2 + an acetyl-[CurB acyl-carrier protein] (rxn57362)